iCstrKCNa01FB23 (BioModels MODEL2304270005): Streptomycin biosynthesis
Organism: Corynebacterium striatum
7 reactions and 7 genes.

1. Glucose-1-phosphate thymidylyltransferase, EC 2.7.7.24
   DTTP + D-Glucose 1-phosphate + H+ → DTDPglucose + Diphosphate  (cytosol)
   Genes: WP_086892194

2. DTDPglucose 4,6-dehydratase, EC 4.2.1.46
   DTDPglucose → DTDP-4-dehydro-6-deoxy-D-glucose + H2O  (cytosol)
   Genes: WP_086890349 or WP_086892192

3. DTDP-4-dehydrorhamnose 3,5-epimerase, EC 5.1.3.13
   DTDP-4-dehydro-6-deoxy-D-glucose → DTDP-4-dehydro-6-deoxy-L-mannose  (cytosol)

4. DTDP-4-dehydrorhamnose reductase, EC 1.1.1.133
   DTDP-4-dehydro-6-deoxy-L-mannose + H+ + NADPH → DTDP-L-rhamnose + NADP+  (cytosol)
   Genes: WP_086892193

5. DTDP-4-dehydrorhamnose reductase, EC 1.1.1.133
   DTDP-L-rhamnose + NADP+ ⇌ DTDP-4-dehydro-6-deoxy-L-mannose + H+ + NADPH  (cytosol)
   Genes: WP_086892193

6. Hexokinase (D-glucose:ATP), EC 2.7.1.2
   ATP + D-Glucose → ADP + D-Glucose 6-phosphate + H+  (cytosol)
   Genes: WP_086891043

7. Phosphoglucomutase, EC 5.4.2.5
   D-Glucose 1-phosphate ⇌ D-Glucose 6-phosphate  (cytosol)
   Genes: WP_086890786 or WP_086891404

Genes: WP_086892194, WP_086891043, WP_086890786, WP_086891404, WP_086892193, WP_086890349, WP_086892192